Relations of Homo sapiens TMEM240 in Comparative Toxicogenomics Database, through Pathway Commons

TMEM240 is affected by (+)-catechin [PMID 24763279]; N-methyl-4-phenylpyridinium [PMID 24810058]; aflatoxin B1 [PMID 32234424]; aristolochic acid A [PMID 33212167]; benzo[a]pyrene [PMID 27901495, 32234424]; bisphenol A [PMID 31601247]; fulvestrant [PMID 31601247]; sunitinib [PMID 31533062]; valproic acid [PMID 29154799].